Formaldehyde degradation in Bradyrhizobium sp. (strain ORS 278)

Class: One-carbon metabolism

Sub-pathway: formate from formaldehyde (glutathione route)
Step 1 of 3: Glutathione-dependent formaldehyde-activating enzyme, gene gfa (BRADO5487), UniProt A4YZ37, EC 4.4.1.22
  S-(hydroxymethyl)glutathione = glutathione + formaldehyde [RHEA:22488]
  Cofactors: Zn(2+)
  Evidence for the pathway: by sequence model
